BMP2-WNT4-FOXO1 pathway in HESC differentiation
WNT4 Acts Downstream of BMP2 and Functions via β-Catenin Signaling Pathway to Regulate Human Endometrial Stromal Cell Differentiation. Quanxi Li, et al. Endocrinology. 2013 Jan;154(1):446-457. PMC3529366, F6

BMP2-WNT4-FOXO1 pathway in HESC differentiation. BMP2 is induced in response to steroid hormones and cAMP in HESCs. BMP2 activates Smad1/5/8-mediated signaling pathway to promote WNT4 expression. WNT4 then functions via β-catenin-dependent signaling pathway to induce FOXO1 and its downstream genes to regulate differentiation of HESCs. FOXO1 also may be an essential maintenance factor for WNT4 expression. In addition, BMP2 controls expression of several WNT inhibitors including Dickkopf proteins and, secreted frizzled-related proteins to fine tune WNT signaling in HESCs.

Possible Homo sapiens genes, matched automatically to the figure's text: BMP2, SMAD5, SMAD1, WNT4, CTNNB1, FOXO1, SST, LEFTY2, BCL2L11, DCN
